A compound

Properties
* Formula: C14H26N4O11P2
* Exact mass: 488.1073
* Mol weight: 488.32

Reactions
* this compound + 1,2-Diacyl-sn-glycerol <=> CMP + Phosphatidylcholine (R01321, EC 2.7.8.2)
* CTP + Choline phosphate <=> Diphosphate + this compound (R01890, EC 2.7.7.15)
* this compound + N-Acylsphingosine <=> CMP + Sphingomyelin (R01891, EC 2.7.8.3)
* this compound + Sphingosine <=> CMP + Sphingosyl-phosphocholine (R01929, EC 2.7.8.10)
* this compound + 1-Alkenyl-2-acylglycerol <=> CMP + Plasmenylcholine (R03110, EC 2.7.8.22)
* this compound + 1-Alkyl-2-acetyl-sn-glycerol <=> CMP + 2-Acetyl-1-alkyl-sn-glycero-3-phosphocholine (R04321, EC 2.7.8.2)
* 1-Alkyl-2-acylglycerol + this compound <=> 1-Radyl-2-acyl-sn-glycero-3-phosphocholine + CMP (R07389, EC 2.7.8.2)
* this compound + H2O <=> CMP + Choline phosphate (R09538, EC 3.6.1.53)
* this compound + G13199 <=> CMP + G13200 (R12821, EC 2.7.8.-)
* this compound + G13200 <=> CMP + G13201 (R12822, EC 2.7.8.-)

Pathways
* Teichoic acid biosynthesis (map00552)
* Glycerophospholipid metabolism (map00564)
* Metabolic pathways (map01100)
* Choline metabolism in cancer (map05231)

Modules
* Phosphatidylcholine (PC) biosynthesis, choline => PC (M00090)

This compound is CDP-choline.
KEGG compound C00307
Also called: Cytidine 5'-diphosphocholine; Citicoline

Comment
* Same as: D00057

Cross-references
* CAS: 987-78-0
* PubChem: 3601
* KNApSAcK: C00007231
* PDB-CCD: CDC[PDBj]
* NIKKAJI: J55.713G
